LPS core biosynthesis in Rickettsia bellii (strain RML369-C)

Class: Bacterial outer membrane biogenesis

Member: 3-deoxy-D-manno-octulosonic acid transferase, gene waaA (RBE_1335), UniProt Q1RGU8, EC 2.4.99.12
  lipid IVA (E. coli) + CMP-3-deoxy-beta-D-manno-octulosonate = alpha-Kdo-(2->6)-lipid IVA (E. coli) + CMP + H(+) [RHEA:28066]
  Location: Cell inner membrane; Single-pass membrane protein; Cytoplasmic side
  Function: Involved in lipopolysaccharide (LPS) biosynthesis. Catalyzes the transfer of 3-deoxy-D-manno-octulosonate (Kdo) residue(s) from CMP-Kdo to lipid IV(A), the tetraacyldisaccharide-1,4'-bisphosphate precursor of lipid A.
